A lipid-related gene of Rattus norvegicus (LIPID MAPS Proteome Database).

KEGG pathways: Phagosome; Tuberculosis
GO function: carbohydrate binding (IEA); phospholipase binding (ISS); receptor activity (ISS)
GO process: cytokine production (ISS); negative regulation of arachidonic acid secretion (IEA); negative regulation of phospholipase A2 activity (IEA); oxidative stress-induced premature senescence (ISS); positive regulation of DNA damage response, signal transduction by p53 class mediator (ISS); positive regulation of arachidonic acid secretion (ISS); reactive oxygen species metabolic process (ISS); receptor-mediated endocytosis (ISS); replicative senescence (ISS)
GO component: cell surface (IEA); extracellular vesicular exosome (IEA); plasma membrane (ISS); receptor complex (IEA)
Domains: C-type lectin, conserved site; C-type_lectin; C-type_lectin-like; C-type_lectin_fold; Fibronectin, type II, collagen-binding; Kringle-like fold; Ricin B lectin domain

The entry described above is Pla2r1, phospholipase A2 receptor 1 (Rattus norvegicus).